RHEA:25217: aralkylamine N-acetyltransferase

Enzyme classification: EC 2.3.1.87, aralkylamine N-acetyltransferase
Equation: serotonin + acetyl-CoA = N-acetylserotonin + CoA + H(+)
Left side:
- serotonin [serotonin(1+)]: CHEBI:350546; formula C10H13N2O, charge 1; SMILES [NH3+]CCc1c[nH]c2ccc(O)cc12
- acetyl-CoA [acetyl-CoA(4−)]: CHEBI:57288; formula C23H34N7O17P3S, charge -4; SMILES CC(=O)SCCNC(=O)CCNC(=O)[C@H](O)C(C)(C)COP(=O)([O-])OP(=O)([O-])OC[C@H]1O[C@@H](n2cnc3c(N)ncnc32)[C@H](O)[C@@H]1OP(=O)([O-])[O-]
Right side:
- N-acetylserotonin: CHEBI:17697; formula C12H14N2O2, charge 0; SMILES CC(=O)NCCc1c[nH]c2ccc(O)cc12
- CoA [coenzyme A(4−)]: CHEBI:57287; formula C21H32N7O16P3S, charge -4; SMILES CC(C)(COP(=O)([O-])OP(=O)([O-])OC[C@H]1O[C@@H](n2cnc3c(N)ncnc32)[C@H](O)[C@@H]1OP(=O)([O-])[O-])[C@@H](O)C(=O)NCCC(=O)NCCS
- H(+) [hydron]: CHEBI:15378; formula H, charge 1; SMILES [H+]
Reaction SMILES (left to right): [NH3+]CCC1=CNC2=CC=C(O)C=C12.CC(=O)SCCNC(=O)CCNC(=O)[C@H](O)C(C)(C)COP(=O)([O-])OP(=O)([O-])OC[C@H]1O[C@@H](N2C=NC3=C2N=CN=C3N)[C@H](O)[C@@H]1OP(=O)([O-])[O-]>>CC(=O)NCCC1=CNC2=C1/C=C(O)\C=C/2.CC(C)(COP(=O)([O-])OP(=O)([O-])OC[C@H]1O[C@@H](N2C=NC3=C2N=CN=C3N)[C@H](O)[C@@H]1OP(=O)([O-])[O-])[C@@H](O)C(=O)NCCC(=O)NCCS.[H+]
Status: approved, chemically balanced.
Gene Ontology function: GO:0004059 aralkylamine N-acetyltransferase activity
Cross-references: M-CSA M0022; Reactome R-HSA-209792.2; MetaCyc RXN3DJ-35528; KEGG R02911
Specific form of: a 2-arylethylamine + acetyl-CoA = an N-acetyl-2-arylethylamine + CoA + H(+) (RHEA:20497)

Enzymes curated in Swiss-Prot (17 proteins, 13 organisms):
- Arabidopsis thaliana (Mouse-ear cress): NSI, GCN5-related N-acetyltransferase 2, chloroplastic (Q7X9V3; experimental; PMID:25250906); SNAT2, GCN5-related N-acetyltransferase 1, chloroplastic (Q9C666; experimental; PMID:31698875)
- Drosophila melanogaster (Fruit fly): speck, Arylalkylamine N-acetyltransferase 1 (Q94521; physiological direction left-to-right; experimental; PMID:25406072, PMID:7498465, PMID:8901578); AANATL2, Arylalkylamine N-acetyltransferase-like 2 (Q9VMG0; physiological direction left-to-right; experimental; PMID:24444601, PMID:26476413); AANATL7, Arylalkylamine N-acetyltransferase-like 7 (Q9W4Y1; physiological direction left-to-right; experimental; PMID:25850002)
- Homo sapiens (Human): AANAT, Serotonin N-acetyltransferase (Q16613; experimental; PMID:10722724, PMID:11313340)
- Oryza sativa subsp. japonica (Rice): SNAT1, Serotonin N-acetyltransferase 1, chloroplastic (Q5KQI6; physiological direction left-to-right; experimental; PMID:22998587, PMID:24134674, PMID:27121038); SNAT2, Serotonin N-acetyltransferase 2, chloroplastic (Q6Z1Y6; physiological direction left-to-right; experimental; PMID:27121038)
- Ovis aries (Sheep): AANAT, Serotonin N-acetyltransferase (Q29495; experimental; PMID:11313340)
- Saccharomyces cerevisiae (strain ATCC 204508 / S288c) (Baker's yeast): IAT4, Indolamine N-acetyltransferase 4 (Q04170; physiological direction left-to-right; experimental; PMID:40344241)
- Bos taurus (Bovine): AANAT, Serotonin N-acetyltransferase (O02785; by similarity)
- Gallus gallus (Chicken): AANAT, Serotonin N-acetyltransferase (P79774; by similarity)
- Macaca mulatta (Rhesus macaque): AANAT, Serotonin N-acetyltransferase (O97756; by similarity)
- Mesocricetus auratus (Golden hamster): AANAT, Serotonin N-acetyltransferase (Q9R0A9; by similarity)
- Mus musculus (Mouse): Aanat, Serotonin N-acetyltransferase (O88816; by similarity)
- Pan troglodytes (Chimpanzee): AANAT, Serotonin N-acetyltransferase (Q5IS55; by similarity)
- Rattus norvegicus (Rat): Aanat, Serotonin N-acetyltransferase (Q64666; by similarity)

Literature: PMID:10024876, PMID:24444601, PMID:10722724, PMID:22998587, PMID:8661026, PMID:27121038, PMID:25250906
